Pathway figure: The mechanism of miR-449a in regulating Notch Signaling Pathway
Paper: miR-449a Is Related to Short-Term Recurrence of Hepatocellular Carcinoma and Inhibits Migration and Invasion by Targeting Notch1. Bing Han, et al. Onco Targets Ther. 2019;12:10975-10987. PMC6916688, F6
Text mining of the figure suggests these Homo sapiens genes: NOTCH1, CSHL1, TF
